Cofactor and Prosthetic Group Biosynthesis in Escherichia coli 536 (part 1 of 2)
Subsystem of iECP_1309, a genome-scale metabolic model of Escherichia coli 536. It holds 228 reactions and 180 genes.

1. Acyl-carrier protein synthase, EC 2.7.8.7
   Apoprotein + CoA -> Acyl carrier protein + H+ + Adenosine 3',5'-bisphosphate  (cytosol)
   Genes: ECP_3570 or ECP_2565

2. 4-amino-4-deoxychorismate synthase, EC 2.6.1.85
   Chorismate + L-Glutamine -> 4-amino-4-deoxychorismate + L-Glutamate  (cytosol)
   Genes: ECP_3451 and ECP_1755

3. 4-aminobenzoate synthase, EC 4.1.3.38
   4-amino-4-deoxychorismate -> 4-Aminobenzoate + H+ + Pyruvate  (cytosol)
   Genes: ECP_1088

4. Dihydropteroate synthase, EC 2.5.1.15
   4-Aminobenzoate + 6-hydroxymethyl-dihydropterin pyrophosphate -> Dihydropteroate + Diphosphate  (cytosol)
   Genes: ECP_3264

5. Dihydrofolate synthase, EC 6.3.2.12, 6.3.2.17
   ATP + Dihydropteroate + L-Glutamate -> ADP + 7,8-Dihydrofolate + H+ + Phosphate  (cytosol)
   Genes: ECP_2354

6. Dihydrofolate reductase, EC 1.5.1.3
   7,8-Dihydrofolate + H+ + NADPH <-> NADP+ + 5,6,7,8-Tetrahydrofolate  (cytosol)
   Genes: ECP_1550 or ECP_0048

7. 1-deoxy-D-xylulose 5-phosphate synthase, EC 2.2.1.7
   Glyceraldehyde 3-phosphate + H+ + Pyruvate -> CO2 + 1-deoxy-D-xylulose 5-phosphate  (cytosol)
   Genes: ECP_0479

8. 1-deoxy-D-xylulose reductoisomerase, EC 1.1.1.267
   1-deoxy-D-xylulose 5-phosphate + H+ + NADPH -> 2-C-methyl-D-erythritol 4-phosphate + NADP+  (cytosol)
   Genes: ECP_0181

9. 2-C-methyl-D-erythritol 4-phosphate cytidylyltransferase, EC 2.7.7.60
   2-C-methyl-D-erythritol 4-phosphate + CTP + H+ -> 4-(cytidine 5'-diphospho)-2-C-methyl-D-erythritol + Diphosphate  (cytosol)
   Genes: ECP_2729

10. 4-(cytidine 5'-diphospho)-2-C-methyl-D-erythritol kinase, EC 2.7.1.148
   4-(cytidine 5'-diphospho)-2-C-methyl-D-erythritol + ATP -> 2-phospho-4-(cytidine 5'-diphospho)-2-C-methyl-D-erythritol + ADP + H+  (cytosol)
   Genes: ECP_1256

11. 2-C-methyl-D-erythritol 2,4-cyclodiphosphate synthase, EC 4.6.1.12
   2-phospho-4-(cytidine 5'-diphospho)-2-C-methyl-D-erythritol -> 2-C-methyl-D-erythritol 2,4-cyclodiphosphate + CMP  (cytosol)
   Genes: ECP_2728

12. 2C-methyl-D-erythritol 2,4 cyclodiphosphate dehydratase
   2-C-methyl-D-erythritol 2,4-cyclodiphosphate + 2 Flavodoxin reduced + H+ -> 2 Flavodoxin semi oxidized + 1-hydroxy-2-methyl-2-(E)-butenyl 4-diphosphate + H2O  (cytosol)
   Genes: (ECP_2888 and ECP_2520) or (ECP_0705 and ECP_2520)

13. 1-hydroxy-2-methyl-2-(E)-butenyl 4-diphosphate reductase (dmpp), EC 1.17.1.2
   1-hydroxy-2-methyl-2-(E)-butenyl 4-diphosphate + H+ + NADH -> Dimethylallyl diphosphate + H2O + NAD+  (cytosol)
   Genes: ECP_0027

14. Dimethylallyltranstransferase, EC 2.5.1.1
   Dimethylallyl diphosphate + Isopentenyl diphosphate -> Geranyl diphosphate + Diphosphate  (cytosol)
   Genes: ECP_0480

15. Geranyltranstransferase, EC 2.5.1.10
   Geranyl diphosphate + Isopentenyl diphosphate -> Farnesyl diphosphate + Diphosphate  (cytosol)
   Genes: ECP_0480

16. Heme O synthase, EC 2.5.1.-
   Farnesyl diphosphate + H2O + Protoheme -> Heme O + Diphosphate  (cytosol)
   Genes: ECP_0488

17. Octaprenyl pyrophosphate synthase, EC 2.5.1.90
   Farnesyl diphosphate + 5 Isopentenyl diphosphate -> All-trans-Octaprenyl diphosphate + 5 Diphosphate  (cytosol)
   Genes: ECP_3274

18. 1,4-dihydroxy-2-naphthoate octaprenyltransferase, EC 2.5.1.74
   1,4-Dihydroxy-2-naphthoate + H+ + All-trans-Octaprenyl diphosphate -> 2-Demethylmenaquinol 8 + CO2 + Diphosphate  (cytosol)
   Genes: ECP_4139

19. S-adenosylmethione:2-demthylmenaquinole methyltransferase (menaquinone 8), EC 2.1.1.163
   2-Demethylmenaquinol 8 + S-Adenosyl-L-methionine -> S-Adenosyl-L-homocysteine + H+ + Menaquinol 8  (cytosol)
   Genes: ECP_4048

20. Hydroxybenzoate octaprenyltransferase, EC 2.5.1.39
   4-Hydroxybenzoate + All-trans-Octaprenyl diphosphate -> 3-Octaprenyl-4-hydroxybenzoate + Diphosphate  (cytosol)
   Genes: ECP_4257

21. Octaprenyl-hydroxybenzoate decarboxylase, EC 4.1.1.98
   3-Octaprenyl-4-hydroxybenzoate + H+ -> 2-Octaprenylphenol + CO2  (cytosol)
   Genes: ECP_4056 and ECP_2350

22. 2-Octaprenylphenol hydroxylase
   2-Octaprenylphenol + 0.5 O2 -> 2-Octaprenyl-6-hydroxyphenol  (cytosol)
   Genes: ECP_4050

23. 2-octaprenyl-6-hydroxyphenol methylase, EC 2.1.1.222
   2-Octaprenyl-6-hydroxyphenol + S-Adenosyl-L-methionine -> 2-Octaprenyl-6-methoxyphenol + S-Adenosyl-L-homocysteine + H+  (cytosol)
   Genes: ECP_2275

24. 2-octaprenyl-6-methoxyphenol hydroxylase
   2-Octaprenyl-6-methoxyphenol + 0.5 O2 -> 2-Octaprenyl-6-methoxy-1,4-benzoquinol  (cytosol)
   Genes: ECP_2900

25. 2-Octaprenyl-6-methoxy-benzoquinol methylase, EC 2.1.1.201
   2-Octaprenyl-6-methoxy-1,4-benzoquinol + S-Adenosyl-L-methionine -> 2-Octaprenyl-3-methyl-6-methoxy- 1,4-benzoquinol + S-Adenosyl-L-homocysteine + H+  (cytosol)
   Genes: ECP_4048

26. 2-Octaprenyl-3-methyl-6-methoxy-1,4-benzoquinol hydroxylase
   2-Octaprenyl-3-methyl-6-methoxy- 1,4-benzoquinol + 0.5 O2 -> 2-Octaprenyl-3-methyl-5-hydroxy-6-methoxy-1,4-benzoquinol  (cytosol)
   Genes: ECP_0685

27. 3-Dimethylubiquinonol 3-methyltransferase, EC 2.1.1.64
   2-Octaprenyl-3-methyl-5-hydroxy-6-methoxy-1,4-benzoquinol + S-Adenosyl-L-methionine -> S-Adenosyl-L-homocysteine + H+ + Ubiquinol-8  (cytosol)
   Genes: ECP_2275

28. 2-Octaprenyl-3-methyl-6-methoxy-1,4-benzoquinol hydroxylase (anaerobic)
   2-Octaprenyl-3-methyl-6-methoxy- 1,4-benzoquinol + 2 ATP + 3 H2O + NAD+ -> 2-Octaprenyl-3-methyl-5-hydroxy-6-methoxy-1,4-benzoquinol + 2 ADP + 3 H+ + NADH + 2 Phosphate  (cytosol)

29. 2-octaprenyl-6-methoxyphenol hydroxylase (anaerobic)
   2-Octaprenyl-6-methoxyphenol + 2 ATP + 3 H2O + NAD+ -> 2-Octaprenyl-6-methoxy-1,4-benzoquinol + 2 ADP + 3 H+ + NADH + 2 Phosphate  (cytosol)

30. 2-Octaprenylphenol hydroxylase (anaerobic)
   2-Octaprenylphenol + 2 ATP + 3 H2O + NAD+ -> 2-Octaprenyl-6-hydroxyphenol + 2 ADP + 3 H+ + NADH + 2 Phosphate  (cytosol)

31. Undecaprenyl diphosphate synthase, EC 2.5.1.31
   Farnesyl diphosphate + 8 Isopentenyl diphosphate -> 8 Diphosphate + Undecaprenyl diphosphate  (cytosol)
   Genes: ECP_0182

32. Isopentenyl-diphosphate D-isomerase, EC 5.3.3.2
   Isopentenyl diphosphate <-> Dimethylallyl diphosphate  (cytosol)
   Genes: ECP_2882

33. 1-hydroxy-2-methyl-2-(E)-butenyl 4-diphosphate reductase (ipdp), EC 1.17.1.2
   1-hydroxy-2-methyl-2-(E)-butenyl 4-diphosphate + H+ + NADH -> H2O + Isopentenyl diphosphate + NAD+  (cytosol)
   Genes: ECP_0027

34. 2C-methyl-D-erythritol 2,4 cyclodiphosphate dehydratase
   2-C-methyl-D-erythritol 2,4-cyclodiphosphate + NADH -> 1-hydroxy-2-methyl-2-(E)-butenyl 4-diphosphate + H2O + NAD+  (cytosol)
   Genes: ECP_2520

35. Pyridoxine 5'-phosphate synthase
   1-deoxy-D-xylulose 5-phosphate + NAD+ + O-Phospho-4-hydroxy-L-threonine -> CO2 + 2 H2O + H+ + NADH + Pyridoxine 5'-phosphate + Phosphate  (cytosol)
   Genes: ECP_0054 and ECP_2566

36. Pyridoxine 5'-phosphate oxidase (anaerboic
   NAD+ + Pyridoxine 5'-phosphate -> H+ + NADH + Pyridoxal 5'-phosphate  (cytosol)

37. D-alanine transaminase
   D-Alanine + Pyridoxal 5'-phosphate -> Pyridoxamine 5'-phosphate + Pyruvate  (cytosol)
   Genes: ECP_2552 or ECP_0885

38. Hypothetical enyme, EC 3.1.3.74
   H2O + Pyridoxamine 5'-phosphate -> Phosphate + Pyridoxamine  (cytosol)

39. Pyridoxamine kinase, EC 2.7.1.35
   ATP + Pyridoxamine -> ADP + H+ + Pyridoxamine 5'-phosphate  (cytosol)
   Genes: ECP_2442

40. Pyridoxamine 5'-phosphate oxidase, EC 1.4.3.5
   H2O + O2 + Pyridoxamine 5'-phosphate -> Hydrogen peroxide + Ammonium + Pyridoxal 5'-phosphate  (cytosol)
   Genes: ECP_1584

41. Alanine transaminase
   L-Alanine + Pyridoxal 5'-phosphate -> Pyridoxamine 5'-phosphate + Pyruvate  (cytosol)
   Genes: ECP_0885 or ECP_2552

42. Pyridoxal 5-phosphate phosphatase, EC 3.1.3.74
   H2O + Pyridoxal 5'-phosphate -> Phosphate + Pyridoxal  (cytosol)
   Genes: ECP_0507 or ECP_4020 or ECP_0778

43. Pyridoxal kinase, EC 2.7.1.35
   ATP + Pyridoxal -> ADP + H+ + Pyridoxal 5'-phosphate  (cytosol)
   Genes: ECP_1581 or ECP_2442

44. Pyridoxine 5'-phosphate oxidase, EC 1.4.3.5
   O2 + Pyridoxine 5'-phosphate -> Hydrogen peroxide + Pyridoxal 5'-phosphate  (cytosol)
   Genes: ECP_1584

45. Pyridoxine 5-phosphate phosphatase, EC 3.1.3.74
   H2O + Pyridoxine 5'-phosphate -> Phosphate + Pyridoxine  (cytosol)
   Genes: ECP_0778

46. Pyridoxine kinase, EC 2.7.1.35
   ATP + Pyridoxine -> ADP + H+ + Pyridoxine 5'-phosphate  (cytosol)
   Genes: ECP_2442

47. Thiazole phosphate synthesis
   ATP + Dehydroglycine + 1-deoxy-D-xylulose 5-phosphate + H+ + IscS with bound sulfur + NADPH -> 4-Methyl-5-(2-phosphoethyl)-thiazole + AMP + CO2 + 2 H2O + IscS sulfur acceptor protein + NADP+ + Diphosphate  (cytosol)
   Genes: ECP_2535 and ECP_4205 and ECP_4202 and thiI and ECP_4204

48. Thiamine-phosphate diphosphorylase, EC 2.5.1.3
   2-Methyl-4-amino-5-hydroxymethylpyrimidine diphosphate + 4-Methyl-5-(2-phosphoethyl)-thiazole + H+ -> Diphosphate + Thiamin monophosphate  (cytosol)
   Genes: ECP_4206

49. Thiamine-phosphate kinase, EC 2.7.4.16
   ATP + Thiamin monophosphate -> ADP + Thiamine diphosphate  (cytosol)
   Genes: ECP_0476

50. Thiamin pyrophosphatase, EC 3.6.1.-, 3.6.1.15
   H2O + Thiamine diphosphate -> H+ + Phosphate + Thiamin monophosphate  (cytosol)
   Genes: ECP_1129

51. ThDP adenylyl transferase, EC 2.7.7
   ADP + H+ + Thiamine diphosphate -> Adenosine thiamine triphosphate + Phosphate  (cytosol)

52. ISC Cysteine desulfuration
   L-Cysteine + IscS sulfur acceptor protein -> L-Alanine + IscS with bound sulfur  (cytosol)
   Genes: ECP_2535

53. 8-amino-7-oxononanoate synthase, EC 2.3.1.47
   L-Alanine + Pimeloyl-[acyl-carrier protein] -> 8-Amino-7-oxononanoate + Acyl carrier protein + CO2  (cytosol)
   Genes: ECP_0790

54. Adenosylmethionine-8-amino-7-oxononanoate transaminase, EC 2.6.1.62
   8-Amino-7-oxononanoate + S-Adenosyl-L-methionine <-> S-Adenosyl-4-methylthio-2-oxobutanoate + 7,8-Diaminononanoate  (cytosol)
   Genes: ECP_0788

55. Dethiobiotin synthase, EC 6.3.3.3
   ATP + CO2 + 7,8-Diaminononanoate -> ADP + Dethiobiotin + 3 H+ + Phosphate  (cytosol)
   Genes: ECP_0792

56. Biotin synthase
   [2Fe-2S] iron-sulfur cluster + S-Adenosyl-L-methionine + Dethiobiotin -> [2Fe-1S] desulfurated iron-sulfur cluster + Biotin + 5'-Deoxyadenosine + H+ + L-Methionine  (cytosol)
   Genes: ECP_0789

57. ISC [2Fe-2S] regeneration
   [2Fe-1S] desulfurated iron-sulfur cluster + IscS with bound sulfur + IscU scaffold protein -> 4 H+ + IscS sulfur acceptor protein + IscU with bound [2Fe-2S] cluster  (cytosol)
   Genes: ECP_2535 and ECP_2534

58. ISC [2Fe-2S] Synthesis II
   FADH2 + 2 Fe2+ + 2 IscS with bound sulfur + IscU with bound [2Fe-2S] cluster -> FAD + 6 H+ + 2 IscS sulfur acceptor protein + IscU with two bound [2Fe-2S] clusters  (cytosol)
   Genes: ECP_4000 and ECP_2535 and ECP_2534

59. ISC [4Fe-4S] Reduction
   FADH2 + 2 H+ + IscU with two bound [2Fe-2S] clusters -> FAD + IscU with bound [4Fe-4S] cluster  (cytosol)
   Genes: ECP_2534

60. ISC [4Fe-4S] Transfer
   4 H+ + IscU with bound [4Fe-4S] cluster -> [4Fe-4S] iron-sulfur cluster + IscU scaffold protein  (cytosol)
   Genes: ECP_2533 and ECP_2534

61. Iron-sulfur cluster damage (peroxide, spontaneous)
   2 [4Fe-4S] iron-sulfur cluster + Hydrogen peroxide + 2 H+ -> 2 [3Fe-4S] damaged iron-sulfur cluster + 2 Iron (Fe3+) + 2 H2O  (cytosol)
   Genes: none (spontaneous)

62. Iron-sulfur cluster repair
   [3Fe-4S] damaged iron-sulfur cluster + Fe2+ -> [4Fe-4S] iron-sulfur cluster  (cytosol)
   Genes: ECP_4463

63. Iron-sulfur cluster damage (nitrous oxide, spontaneous)
   2 [4Fe-4S] iron-sulfur cluster + 2 H+ + 2 Nitric oxide -> 2 [3Fe-4S] damaged iron-sulfur cluster + 2 Iron (Fe3+) + H2O + Nitrous oxide  (cytosol)
   Genes: none (spontaneous)

64. Fe(III) reduction
   FADH2 + 2 Iron (Fe3+) -> FAD + 2 Fe2+ + 2 H+  (cytosol)
   Genes: ECP_4057

65. Ferrochelatase, EC 4.99.1.1
   Fe2+ + Protoporphyrin -> 2 H+ + Protoheme  (cytosol)
   Genes: ECP_0536

66. ISC [2Fe-2S] Synthesis
   FADH2 + 2 Fe2+ + 2 IscS with bound sulfur + IscU scaffold protein -> FAD + 6 H+ + 2 IscS sulfur acceptor protein + IscU with bound [2Fe-2S] cluster  (cytosol)
   Genes: ECP_4000 and ECP_2535 and ECP_2534

67. ISC [2Fe-2S] Transfer
   4 H+ + IscU with bound [2Fe-2S] cluster -> [2Fe-2S] iron-sulfur cluster + IscU scaffold protein  (cytosol)
   Genes: ECP_2533 and ECP_2534

68. SUF [2Fe-2S] Synthesis
   ATP + FADH2 + 2 Fe2+ + H2O + SufBCD scaffold complex + 2 SufSE with bound sulfur -> ADP + FAD + 7 H+ + Phosphate + SufBCD with bound [2Fe-2S] cluster + 2 SufSE sulfur acceptor complex  (cytosol)
   Genes: ECP_4000 and ECP_1630 and ECP_1629 and ECP_1628 and ECP_1626 and ECP_1627

69. SUF [2Fe-2S] Synthesis II
   ATP + FADH2 + 2 Fe2+ + H2O + SufBCD with bound [2Fe-2S] cluster + 2 SufSE with bound sulfur -> ADP + FAD + 7 H+ + Phosphate + SufBCD with two bound [2Fe-2S] clusters + 2 SufSE sulfur acceptor complex  (cytosol)
   Genes: ECP_4000 and ECP_1630 and ECP_1629 and ECP_1628 and ECP_1626 and ECP_1627

70. SUF [4Fe-4S] Reduction
   FADH2 + 2 H+ + SufBCD with two bound [2Fe-2S] clusters -> FAD + SufBCD with bound [4Fe-4S] cluster  (cytosol)
   Genes: ECP_1630 and ECP_1629 and ECP_1628

71. SUF [4Fe-4S] Transfer
   4 H+ + SufBCD with bound [4Fe-4S] cluster -> [4Fe-4S] iron-sulfur cluster + SufBCD scaffold complex  (cytosol)
   Genes: ECP_1631 and ECP_1630 and ECP_1629 and ECP_1628

72. Lipoate synthase
   [4Fe-4S] iron-sulfur cluster + 2 S-Adenosyl-L-methionine + H+ + NAD+ + Octanoate (protein bound) -> [2Fe-2S] iron-sulfur cluster + 2 5'-Deoxyadenosine + 2 Fe2+ + Lipoate (protein bound) + 2 L-Methionine + NADH  (cytosol)
   Genes: ECP_0658

73. 5'-deoxyadenosine nuclosidase
   5'-Deoxyadenosine + H2O -> 5'-deoxyribose + Adenine  (cytosol)
   Genes: ECP_0169

74. Sirohydrochlorin ferrochelatase, EC 4.99.1.4
   Fe2+ + Sirohydrochlorin -> 3 H+ + Siroheme  (cytosol)
   Genes: ECP_3459

75. SUF [2Fe-2S] regeneration
   [2Fe-1S] desulfurated iron-sulfur cluster + ATP + H2O + SufBCD scaffold complex + SufSE with bound sulfur -> ADP + 5 H+ + Phosphate + SufBCD with bound [2Fe-2S] cluster + SufSE sulfur acceptor complex  (cytosol)
   Genes: ECP_1630 and ECP_1629 and ECP_1628 and ECP_1626 and ECP_1627

76. SUF [2Fe-2S] Transfer
   4 H+ + SufBCD with bound [2Fe-2S] cluster -> [2Fe-2S] iron-sulfur cluster + SufBCD scaffold complex  (cytosol)
   Genes: ECP_1631 and ECP_1630 and ECP_1629 and ECP_1628

77. SUF Cysteine desulfuration
   L-Cysteine + SufSE sulfur acceptor complex -> L-Alanine + SufSE with bound sulfur  (cytosol)
   Genes: ECP_1626 and ECP_1627

78. MoaD sulfuration (nadh, assumed)
   IscS with bound sulfur + MoaD Protein with bound AMP + NADH -> AMP + IscS sulfur acceptor protein + MoaD Protein with thiocarboxylate + NAD+  (cytosol)
   Genes: ECP_2535 and ECP_0798

79. Molybdopterin synthase
   Cyclic pyranopterin monophosphate + Copper + 2 MoaD Protein with thiocarboxylate -> 5 H+ + 2 MoaD Protein with carboxylate + Molybdopterin  (cytosol)
   Genes: ECP_0798 and ECP_0799

80. Molybdopterin synthase sulfurylase
   ATP + H+ + MoaD Protein with carboxylate -> MoaD Protein with bound AMP + Diphosphate  (cytosol)
   Genes: ECP_0839

81. Molybdopterin adenylyltransferase, EC 2.7.7.75
   ATP + H+ + Molybdopterin -> Adenylated molybdopterin + Diphosphate  (cytosol)
   Genes: ECP_0010

82. Bis-molybdenum cofactor synthase
   Molybdenum cofactor + Adenylated molybdopterin -> AMP + Bis-molybdenum cofactor + Copper  (cytosol)
   Genes: ECP_0840

83. Bis-molybdopterin guanine dinucleotide synthase (single GDP)
   Bis-molybdenum cofactor + GTP + H+ -> Bis-molybdopterin mono-guanine dinucleotide + Diphosphate  (cytosol)
   Genes: ECP_4067 or (ECP_4067 and ECP_4066)

84. Bis-molybdopterin guanine dinucleotide synthase
   Bis-molybdopterin mono-guanine dinucleotide + GTP + H+ -> Bis-molybdopterin guanine dinucleotide + Diphosphate  (cytosol)
   Genes: ECP_4067 or (ECP_4067 and ECP_4066)

85. Tungsten bispterin cofactor synthase
   Adenylated molybdopterin + Tungsten binding cofactor -> AMP + Tungsten bispterin cofactor + Copper  (cytosol)
   Genes: ECP_0840

86. Tungsten bispterin guanine dinucleotide synthase (single GDP)
   Tungsten bispterin cofactor + GTP + H+ -> Tungsten bispterin cofactor mono-guanine dinucleotide + Diphosphate  (cytosol)
   Genes: ECP_4067 or (ECP_4067 and ECP_4066)

87. Tungsten bispterin guanine dinucleotide synthase
   Tungsten bispterin cofactor mono-guanine dinucleotide + GTP + H+ -> Tungsten bispterin cofactor guanine dinucleotide + Diphosphate  (cytosol)
   Genes: ECP_4067 or (ECP_4067 and ECP_4066)

88. Molybdenum cofactor synthase
   2 H+ + Molybdate + Adenylated molybdopterin -> AMP + Copper + H2O + Molybdenum cofactor  (cytosol)
   Genes: ECP_0840

89. Molybdopterin cytidine dinucleotide synthase
   CTP + H+ + Molybdenum cofactor -> Molybdopterin cytosine dinucleotide + Diphosphate  (cytosol)
   Genes: ECP_2871

90. Molybdopterin guanine dinucleotide synthase
   GTP + H+ + Molybdenum cofactor -> Molybdopterin guanine dinucleotide + Diphosphate  (cytosol)
   Genes: ECP_4067 or (ECP_4067 and ECP_4066)

91. Tungsten pterin cofactor synthase
   2 H+ + Adenylated molybdopterin + Tungstate -> AMP + Copper + H2O + Tungsten binding cofactor  (cytosol)
   Genes: ECP_0840

92. Thiazole phosphate synthesis
   ATP + L-Cysteine + 1-deoxy-D-xylulose 5-phosphate + L-Tyrosine -> 4-Hydroxy-benzyl alcohol + 4-Methyl-5-(2-phosphoethyl)-thiazole + L-Alanine + AMP + CO2 + H2O + H+ + Diphosphate  (cytosol)
   Genes: ECP_2535 and ECP_4205 and (ECP_4202 and ECP_4203) and thiI and ECP_4204

93. Gamma-glutamylcysteine synthetase, EC 6.3.2.2
   ATP + L-Cysteine + L-Glutamate -> ADP + Gamma-L-Glutamyl-L-cysteine + H+ + Phosphate  (cytosol)
   Genes: ECP_2653

94. Glutathione synthetase, EC 6.3.2.3
   ATP + Gamma-L-Glutamyl-L-cysteine + Glycine -> ADP + Reduced glutathione + H+ + Phosphate  (cytosol)
   Genes: ECP_2941

95. Formaldehyde glutathione ligase (spontaneous), EC 4.4.1.22
   Formaldehyde + Reduced glutathione <-> Hydroxymethylglutathione  (cytosol)
   Genes: none (spontaneous)

96. Formaldehyde dehydrogenase, EC 1.1.1.284
   Hydroxymethylglutathione + NAD+ <-> S-Formylglutathione + H+ + NADH  (cytosol)
   Genes: ECP_0421

97. S-Formylglutathione hydralase, EC 3.1.2.12
   S-Formylglutathione + H2O -> Formate + Reduced glutathione + H+  (cytosol)
   Genes: ECP_2194 or ECP_0420

98. Glutathione oxidoreductase, EC 1.8.1.7
   Oxidized glutathione + H+ + NADPH <-> 2 Reduced glutathione + NADP+  (cytosol)
   Genes: ECP_3590

99. Glutamyl-tRNA synthetase, EC 6.1.1.17, 6.1.1.24
   ATP + L-Glutamate + TRNA (Glu) -> AMP + L-Glutamyl-tRNA(Glu) + Diphosphate  (cytosol)
   Genes: ECP_2422

100. Glutamyl-tRNA reductase, EC 1.2.1.70
   L-Glutamyl-tRNA(Glu) + H+ + NADPH -> L-Glutamate 1-semialdehyde + NADP+ + TRNA (Glu)  (cytosol)
   Genes: ECP_1258

101. Glutamate-1-semialdehyde aminotransferase, EC 5.4.3.8
   L-Glutamate 1-semialdehyde <-> 5-Amino-4-oxopentanoate  (cytosol)
   Genes: ECP_0164

102. Porphobilinogen synthase, EC 4.2.1.24
   2 5-Amino-4-oxopentanoate -> 2 H2O + H+ + Porphobilinogen  (cytosol)
   Genes: ECP_0432

103. Hydroxymethylbilane synthase, EC 2.5.1.61, 4.3.1.8
   H2O + 4 Porphobilinogen -> Hydroxymethylbilane + 4 Ammonium  (cytosol)
   Genes: ECP_3997

104. Uroporphyrinogen-III synthase, EC 4.2.1.75
   Hydroxymethylbilane -> H2O + Uroporphyrinogen III  (cytosol)
   Genes: ECP_3996

105. Uroporphyrinogen methyltransferase, EC 2.1.1.107
   2 S-Adenosyl-L-methionine + Uroporphyrinogen III -> 2 S-Adenosyl-L-homocysteine + Dihydrosirohydrochlorin + H+  (cytosol)
   Genes: ECP_3995 or ECP_3459

106. Sirohydrochlorin dehydrogenase (NAD), EC 1.3.1.76
   Dihydrosirohydrochlorin + NAD+ -> H+ + NADH + Sirohydrochlorin  (cytosol)
   Genes: ECP_3459

107. Sirohydrochlorin cobaltochelatase, EC 4.99.1.3
   Co2+ + Dihydrosirohydrochlorin -> Cobalt-precorrin-2 + 2 H+  (cytosol)
   Genes: ECP_3459

108. Uroporphyrinogen decarboxylase (uroporphyrinogen III), EC 4.1.1.37
   4 H+ + Uroporphyrinogen III -> 4 CO2 + Coproporphyrinogen III  (cytosol)
   Genes: ECP_4210